Oxidative stress under ambient and physiological oxygen tension in tissue culture
Oxidative stress under ambient and physiological oxygen tension in tissue culture. Lakshmanan Jagannathan, et al. Curr Pharmacol Rep. 2016 Apr;2(2):64-72. PMC4809260, F2

ROS activates inflammatory signaling via activation of redox sensitive transcription factors and signaling. The activation of different redox-sensitive transcription factors and the resultant biological response is correlated with the levels of ROS in the cells. Low sustained ROS level mainly induces the antioxidant and cellular detoxification program like the Kelch-like ECH-associated protein 1 (Keap1)–NF-E2-related factor-2 (NRF2) regulatory pathway. An intermediary amount of ROS triggers inflammatory response through the activation of NF-κB, STATs and AP-1 transcription factors associated gene expression. Finally, high levels of oxidative stress trigger disruption of electron transfer by inducing mitochondrial pore formation, thereby resulting in apoptosis or necrosis. The effects of ROS on the cell are also partly mediated through activation of mitogen-activated protein kinases (MAPKs). All these mechanism can induce multitude of downstream processes including inflammation, survival and apoptosis.

Possible Homo sapiens genes, matched automatically to the figure's text: KEAP1, TLR4, RELA, ATF2, BAX, BID
